Reactions of a pathway with the enzymes measured for them
1. CTP + sn-Glycerol 3-phosphate <-> Diphosphate + CDPglycerol
2. CTP + Ethanolamine phosphate <-> Diphosphate + CDPethanolamine
   ethanolamine-phosphate cytidylyltransferase (EC 2.7.7.14): Ricinus communis B9S1W1
   cofactors: Mg2+
3. CTP + Choline phosphate <-> Diphosphate + CDPcholine
   choline-phosphate cytidylyltransferase (EC 2.7.7.15): Pisum sativum P93470; Rattus norvegicus; Secale cereale
   N-methylphosphoethanolamine cytidylyltransferase (EC 2.7.7.57): Lemna paucicostata
   activators (+): Dioleoyl phosphatidylglycerol; Dipalmitoyl phosphatidylglycerol; Phosphatidylglycerol
   inhibitors (-): ATP; CMP
   cofactors: Mg2+
4. CTP + 1,2-Diacyl-sn-glycerol 3-phosphate <-> Diphosphate + CDP-1,2-diacylglycerol
   phosphatidate cytidylyltransferase (EC 2.7.7.41): Bacillus subtilis cdsA (O31752)
   activators (+): K+; Mg2+
5. H2O + 1-(1-Alkenyl)-sn-glycero-3-phosphocholine <-> Aldehyde + sn-Glycero-3-phosphocholine
   alkenylglycerophosphoethanolamine hydrolase (EC 3.3.2.2): Rattus norvegicus Tmem86b (B0BNF0)
6. Acyl-CoA + 1-(1-Alkenyl)-sn-glycero-3-phosphocholine <-> Coenzyme A + Plasmenylcholine
7. CDPcholine + 1-Alkenyl-2-acylglycerol <-> CMP + Plasmenylcholine
8. H2O + 1-(1-Alkenyl)-sn-glycero-3-phosphoethanolamine <-> Aldehyde + sn-Glycero 3-phosphoethanolamine
   alkenylglycerophosphoethanolamine hydrolase (EC 3.3.2.2): Rattus norvegicus Tmem86b (B0BNF0)
9. Acyl-CoA + 1-(1-Alkenyl)-sn-glycero-3-phosphoethanolamine <-> Coenzyme A + O-1-Alk-1-enyl-2-acyl-sn-glycero-3-phosphoethanolamine
10. Acetyl-CoA + 1-Organyl-2-lyso-sn-glycero-3-phosphocholine <-> Coenzyme A + 1-Alkyl-2-acetyl-sn-glycero-3-phosphocholine
11. Acetyl-CoA + Choline <-> Coenzyme A + Acetylcholine
   choline O-acetyltransferase (EC 2.3.1.6): Electrophorus electricus; Homo sapiens CHAT (P28329)
   inhibitors (-): Hg2+
12. Acetyl-CoA + 1-Alkyl-sn-glycero-3-phosphate <-> Coenzyme A + 1-Alkyl-2-acetyl-sn-glycero-3-phosphate
13. Acyl-[acyl-carrier protein] + O-(2-Acyl-sn-glycero-3-phospho)-ethanolamine <-> Holo-[acyl-carrier protein] + O-(1-beta-Acyl-2-acyl-sn-glycero-3-phospho)ethanolamine
14. Acyl-[acyl-carrier protein] + 2-Acyl-sn-glycero-3-phosphoethanolamine <-> Holo-[acyl-carrier protein] + Phosphatidylethanolamine
15. O2 + Reduced acceptor + 1-Alkyl-2-acylglycerophosphoethanolamine <-> 2 H2O + Acceptor + O-1-Alk-1-enyl-2-acyl-sn-glycero-3-phosphoethanolamine
16. NAD+ + sn-Glycerol 1-phosphate <-> Glycerone phosphate + NADH + H+
   sn-glycerol-1-phosphate dehydrogenase (EC 1.1.1.261): Aeropyrum pernix egsA (Q9YER2); Bacillus subtilis egsA (P94527); Methanothermobacter thermautotrophicus egsA (P72010)
   activators (+): K+
17. NADP+ + sn-Glycerol 1-phosphate <-> Glycerone phosphate + H+ + NADPH
   aldehyde reductase (EC 1.1.1.21): Homo sapiens AKR1B1 (P15121)
   alcohol dehydrogenase (NADP+) (EC 1.1.1.2): Homo sapiens AKR1A1 (P14550)
   sn-glycerol-1-phosphate dehydrogenase (EC 1.1.1.261): Aeropyrum pernix egsA (Q9YER2); Methanothermobacter thermautotrophicus egsA (P72010); Sulfolobus tokodaii egsA (P58460)
   activators (+): K+
18. S-Adenosyl-L-methionine + Phosphodimethylethanolamine <-> S-Adenosyl-L-homocysteine + Choline phosphate
   phosphoethanolamine N-methyltransferase (EC 2.1.1.103): Caenorhabditis elegans pmt-2 (Q22993)
19. S-Adenosyl-L-methionine + Phosphatidyl-N-dimethylethanolamine <-> S-Adenosyl-L-homocysteine + Phosphatidylcholine
   phosphatidyl-N-methylethanolamine N-methyltransferase (EC 2.1.1.71): Rattus norvegicus
20. S-Adenosyl-L-methionine + Phosphatidylethanolamine <-> S-Adenosyl-L-homocysteine + Phosphatidyl-N-methylethanolamine
   phosphatidylethanolamine N-methyltransferase (EC 2.1.1.17): Ricinus communis
21. S-Adenosyl-L-methionine + N-Methylethanolamine phosphate <-> S-Adenosyl-L-homocysteine + Phosphodimethylethanolamine
22. S-Adenosyl-L-methionine + Ethanolamine phosphate <-> S-Adenosyl-L-homocysteine + N-Methylethanolamine phosphate
   phosphoethanolamine N-methyltransferase (EC 2.1.1.103): Spinacia oleracea PEAMT (Q9M571)
   inhibitors (-): Choline phosphate
23. S-Adenosyl-L-methionine + Phosphatidyl-N-methylethanolamine <-> S-Adenosyl-L-homocysteine + Phosphatidyl-N-dimethylethanolamine
   phosphatidyl-N-methylethanolamine N-methyltransferase (EC 2.1.1.71): Rattus norvegicus
   phosphoethanolamine N-methyltransferase (EC 2.1.1.103): Caenorhabditis elegans pmt-2 (Q22993)
24. L-Serine + Phosphatidylcholine <-> Choline + Phosphatidylserine
25. L-Serine + CDPethanolamine <-> CMP + L-Serine-phosphoethanolamine
26. L-Serine + CDP-1,2-diacylglycerol <-> CMP + Phosphatidylserine
27. L-Serine + Phosphatidylethanolamine <-> Ethanolamine + Phosphatidylserine
28. sn-3-O-(Geranylgeranyl)glycerol 1-phosphate + Geranylgeranyl diphosphate <-> Diphosphate + 2,3-Bis-O-(geranylgeranyl)glycerol 1-phosphate
29. Phosphatidylglycerol + Aminoacyl-tRNA <-> tRNA + Aminoacyl-phosphatidylglycerol
30. CDP-1,2-diacylglycerol + myo-Inositol <-> CMP + 1-Phosphatidyl-D-myo-inositol
   CDP-diacylglycerol---inositol 3-phosphatidyltransferase (EC 2.7.8.11): Arabidopsis thaliana PIS1 (Q8LBA6); Canis familiaris; Rattus norvegicus Cdipt (P70500); Saccharomyces cerevisiae PIS1 (P06197)
   inhibitors (-): Ca2+
   cofactors: Mg2+; Mn2+
31. Acyl-CoA + 1-Alkyl-sn-glycero-3-phosphate <-> Coenzyme A + 1-Alkyl-2-acyl-sn-glycero-3-phosphate
32. Long-chain alcohol + Acylglycerone phosphate <-> Long-chain acid anion + O-Alkylglycerone phosphate
33. Arachidonyl-CoA + CDPacylglycerol <-> Coenzyme A + CDP-1,2-diacylglycerol
34. sn-Glycerol 3-phosphate + Palmitoyl-CoA <-> Coenzyme A + 1-Palmitoylglycerol 3-phosphate
   glycerol-3-phosphate O-acyltransferase (EC 2.3.1.15): Escherichia coli plsB (P0A7A7); Mus musculus Gpam (Q61586); Rattus norvegicus Gpam (P97564); Saccharomyces cerevisiae SCT1 (P32784), GPT2 (P36148)
35. Triethanolamine <-> Acetaldehyde + Diethanolamine
36. Phosphatidylcholine + Sterol <-> Steryl ester + 1-Acyl-sn-glycero-3-phosphocholine
   phosphatidylcholine---sterol O-acyltransferase (EC 2.3.1.43): Homo sapiens LCAT (P04180)
   inhibitors (-): Castanospermine
37. 1-Alkyl-2-acetyl-sn-glycero-3-phosphocholine + 1-Radyl-2-acyl-sn-glycero-3-phospholipid <-> 1-Organyl-2-lyso-sn-glycero-3-phosphocholine + 1-Radyl-2-acetyl-sn-glycero-3-phospholipid
38. H2O + CDPglycerol <-> CMP + sn-Glycerol 3-phosphate
   CDP-glycerol diphosphatase (EC 3.6.1.16): Rattus norvegicus Adprm (Q5M886)
   activators (+): Mn2+
39. CDPethanolamine + 1,2-Diacyl-sn-glycerol <-> CMP + Phosphatidylethanolamine
   ethanolaminephosphotransferase (EC 2.7.8.1): Bos taurus SELENOI (Q17QM4); Homo sapiens SELENOI (Q9C0D9), CEPT1 (Q9Y6K0); Saccharomyces cerevisiae CPT1 (P17898), EPT1 (P22140)
   activators (+): Phosphatidylcholine
   inhibitors (-): CDPcholine
   cofactors: Dioleoylphosphatidylcholine; Mg2+; Mn2+
40. CDPcholine + 1,2-Diacyl-sn-glycerol <-> CMP + Phosphatidylcholine
   diacylglycerol cholinephosphotransferase (EC 2.7.8.2): Homo sapiens CEPT1 (Q9Y6K0); Ricinus communis; Saccharomyces cerevisiae CPT1 (P17898), EPT1 (P22140); Secale cereale
   ethanolaminephosphotransferase (EC 2.7.8.1): Bos taurus SELENOI (Q17QM4)
   inhibitors (-): CDPethanolamine; Chelerythrine; R59949
   cofactors: Dioleoylphosphatidylcholine; Mg2+; Mn2+
41. H2O + CDP-1,2-diacylglycerol <-> CMP + 1,2-Diacyl-sn-glycerol 3-phosphate
42. sn-Glycerol 3-phosphate + CDP-1,2-diacylglycerol <-> CMP + Phosphatidylglycerophosphate
   CDP-diacylglycerol---glycerol-3-phosphate 3-phosphatidyltransferase (EC 2.7.8.5): Escherichia coli pgsA (P0ABF8); Rattus norvegicus
   cofactors: Mg2+
43. CDP-1,2-diacylglycerol + Choline <-> CMP + Phosphatidylcholine
44. CDP-1,2-diacylglycerol + Phosphatidylglycerol <-> CMP + Cardiolipin
   Transferases for other substituted phosphate groups (EC 2.7.8): Rattus norvegicus Crls1 (Q5U2V5)
   cardiolipin synthase (CMP-forming) (EC 2.7.8.41): Saccharomyces cerevisiae CRD1 (Q07560)
   activators (+): Mg2+; Phosphatidylethanolamine
   cofactors: CoCl2
45. H2O + sn-Glycero-3-phosphocholine <-> sn-Glycerol 3-phosphate + Choline
   glycerophosphocholine phosphodiesterase (EC 3.1.4.2): Bos taurus; Homo sapiens; Rattus norvegicus
   glycerophosphodiester phosphodiesterase (EC 3.1.4.46): Arabidopsis thaliana GDPDL1 (Q7Y208), GDPD1 (Q9SGA2); Escherichia coli glpQ (P09394)
   activators (+): Ca2+; Zn2+
   cofactors: Ca2+; Mg2+
46. H2O + sn-Glycero 3-phosphoethanolamine <-> sn-Glycerol 3-phosphate + Ethanolamine
   glycerophosphodiester phosphodiesterase (EC 3.1.4.46): Arabidopsis thaliana GDPDL1 (Q7Y208), GDPD1 (Q9SGA2); Escherichia coli glpQ (P09394)
   glycerophosphocholine phosphodiesterase (EC 3.1.4.2): Escherichia coli glpQ (P09394)
   activators (+): Ca2+
   cofactors: Ca2+; Mg2+
47. H2O + 1-Alkyl-2-acetyl-sn-glycero-3-phosphocholine <-> Acetate + 1-Organyl-2-lyso-sn-glycero-3-phosphocholine
   1-alkyl-2-acetylglycerophosphocholine esterase (EC 3.1.1.47): Homo sapiens PLA2G7 (Q13093)
48. H2O + Acetylcholine <-> Acetate + Choline
   acetylcholinesterase (EC 3.1.1.7): Hirudo medicinalis; Mus musculus Ache (P21836)
   inhibitors (-): Rp-Cycloheptyl methylphosphonyl thiocholine; Rp-Isopropyl methylphosphonyl thiocholine; Sp-3,3-Dimethylbutyl methylphosphonyl thiocholine; Sp-Cycloheptyl methylphosphonyl thiocholine
49. H2O + 1-Alkyl-2-acetyl-sn-glycero-3-phosphate <-> Phosphate + 1-Alkyl-2-acetyl-sn-glycerol
50. H2O + Phosphatidylethanolamine <-> Fatty acid + 2-Acyl-sn-glycero-3-phosphoethanolamine
51. H2O + Phosphatidylethanolamine <-> Ethanolamine + 1,2-Diacyl-sn-glycerol 3-phosphate
52. H2O + Phosphatidylethanolamine <-> Ethanolamine phosphate + 1,2-Diacyl-sn-glycerol
   phospholipase C (EC 3.1.4.3): Bacillus cereus plc (P09598)
   cofactors: Zn2+
53. Coenzyme A + Phosphatidylethanolamine <-> Acyl-CoA + 1-Acyl-sn-glycero-3-phosphoethanolamine
54. H2O + Phosphatidylethanolamine <-> Fatty acid + 1-Acyl-sn-glycero-3-phosphoethanolamine
55. Glycerone phosphate + Acyl-CoA <-> Coenzyme A + Acylglycerone phosphate
56. H2O + Choline phosphate <-> Phosphate + Choline
   acid phosphatase (EC 3.1.3.2): Homo sapiens ACP3 (P15309)
57. H2O + Phosphatidylcholine <-> Choline phosphate + 1,2-Diacyl-sn-glycerol
   phospholipase C (EC 3.1.4.3): Bacillus cereus plc (P09598)
58. H2O + Phosphatidylcholine <-> Carboxylate + 1-Acyl-sn-glycero-3-phosphocholine
   phospholipase A2 (EC 3.1.1.4): Echis carinatus
59. H2O + Phosphatidylcholine <-> Choline + 1,2-Diacyl-sn-glycerol 3-phosphate
   phospholipase D (EC 3.1.4.4): Bos taurus
60. H2O + Phosphatidylcholine <-> Fatty acid + 2-Acyl-sn-glycero-3-phosphocholine
61. H2O + Phosphatidylcholine <-> Fatty acid + 1-Acyl-sn-glycero-3-phosphocholine
62. ATP + Choline <-> ADP + Choline phosphate
   choline kinase (EC 2.7.1.32): Homo sapiens CHKA (P35790), CHKB (Q9Y259); Rattus norvegicus Chka (Q01134); Secale cereale
   inhibitors (-): Ethanolamine; MN58b
63. Phosphatidylserine <-> CO2 + Phosphatidylethanolamine
   phosphatidylserine decarboxylase (EC 4.1.1.65): Bos taurus PISD (Q58DH2)
64. H2O + Phosphatidylserine <-> Fatty acid + 2-Acyl-sn-glycero-3-phosphoserine
65. H2O + L-Serine-phosphoethanolamine <-> Ethanolamine phosphate + Serine
66. Ethanolamine <-> NH3 + Acetaldehyde
67. ATP + Ethanolamine <-> ADP + Ethanolamine phosphate
   ethanolamine kinase (EC 2.7.1.82): Homo sapiens CHKA (P35790), CHKB (Q9Y259); Rattus norvegicus
   inhibitors (-): Choline
68. Acetaldehyde + Ethanolamine <-> Diethanolamine
69. H2O + 1-Phosphatidyl-D-myo-inositol <-> Carboxylate + 1-Acylglycerophosphoinositol
70. H2O + 1-Alkyl-2-acyl-sn-glycero-3-phosphate <-> Phosphate + 1-Alkyl-2-acylglycerol
71. NADP+ + 1-Palmitoylglycerol 3-phosphate <-> H+ + NADPH + Palmitoylglycerone phosphate
   acylglycerone-phosphate reductase (EC 1.1.1.101): Cavia porcellus; Mus musculus; Rattus norvegicus
72. Acyl-CoA + 1-Acyl-sn-glycero-3-phosphocholine <-> Coenzyme A + Phosphatidylcholine
   1-acylglycerophosphocholine O-acyltransferase (EC 2.3.1.23): Rattus norvegicus; Saccharomyces cerevisiae
73. H2O + 1-Acyl-sn-glycero-3-phosphocholine <-> Fatty acid + sn-Glycero-3-phosphocholine
74. Acyl-CoA + 1-Organyl-2-lyso-sn-glycero-3-phosphocholine <-> Coenzyme A + 1-Radyl-2-acyl-sn-glycero-3-phosphocholine
75. NADP+ + sn-Glycerol 3-phosphate <-> Glycerone phosphate + H+ + NADPH
   trans-1,2-dihydrobenzene-1,2-diol dehydrogenase (EC 1.3.1.20): Macaca fuscata DHDH (Q7JK39)
   glycerol-3-phosphate dehydrogenase (NAD+) (EC 1.1.1.8): Homo sapiens GPD1 (P21695)
   glucose-6-phosphate dehydrogenase (EC 1.1.1.49): Archaeoglobus fulgidus gpsA (O29390)
76. sn-Glycerol 3-phosphate + Acyl-CoA <-> Coenzyme A + 1-Acyl-sn-glycerol 3-phosphate
77. NAD+ + sn-Glycerol 3-phosphate <-> Glycerone phosphate + NADH + H+
   glycerol-3-phosphate dehydrogenase (NAD+) (EC 1.1.1.8): Arabidopsis thaliana GLY1 (Q949Q0); Chlamydomonas reinhardtii CHLRE_12g511150v5 (A8IKS4); Eidolon helvum; Homo sapiens GPD1 (P21695); Leishmania mexicana GPD (P90551); Mus musculus Gpd1 (P13707); Oryctolagus cuniculus GPD1 (P08507); Plasmodium falciparum; Trypanosoma brucei Tb08.28L1.740;Tb927.8.3530 (Q57YW0); Ustilago maydis
   glycerol-3-phosphate dehydrogenase (EC 1.1.5.3): Saccharomyces cerevisiae GUT2 (P32191)
   inhibitors (-): Agaricic acid; Melarsen oxide; NaCl; Phosphate; Suramin
78. sn-Glycerol 3-phosphate + Acyl-CoA <-> Coenzyme A + 2-Acyl-sn-glycerol 3-phosphate
79. O2 + sn-Glycerol 3-phosphate <-> Glycerone phosphate + H2O2
   glycerol-3-phosphate oxidase (EC 1.1.3.21): Enterococcus casseliflavus glpO (O86963); Enterococcus faecalis; Mycoplasma pneumoniae
   cofactors: FAD
80. FAD + sn-Glycerol 3-phosphate <-> Glycerone phosphate + FADH2
81. H2O + 1,2-Diacyl-sn-glycerol 3-phosphate <-> Phosphate + 1,2-Diacyl-sn-glycerol
82. Coenzyme A + 1,2-Diacyl-sn-glycerol 3-phosphate <-> Acyl-CoA + 1-Acyl-sn-glycerol 3-phosphate
83. H2O + Phosphatidylglycerophosphate <-> Phosphate + Phosphatidylglycerol
84. H2O + 2-Acyl-sn-glycero-3-phosphoethanolamine <-> Fatty acid + sn-Glycero 3-phosphoethanolamine
85. ATP + 1,2-Diacyl-sn-glycerol <-> ADP + 1,2-Diacyl-sn-glycerol 3-phosphate
   diacylglycerol kinase (EC 2.7.1.107): Drosophila melanogaster rdgA (Q09103); Sus scrofa DGKA (P20192)
   activators (+): 3alpha,12alpha-Dihydroxy-5beta-cholanate; Dioleoylphosphatidylcholine
   inhibitors (-): Phosphatidylinositol
   cofactors: Mg2+
86. H2O + Ethanolamine phosphate <-> Phosphate + Ethanolamine
   alkaline phosphatase (EC 3.1.3.1): Homo sapiens ALPI (P09923)
87. H2O + Ethanolamine phosphate <-> Phosphate + NH3 + Acetaldehyde
   ethanolamine-phosphate phospho-lyase (EC 4.2.3.2): Homo sapiens ETNPPL (Q8TBG4); Oryctolagus cuniculus; Rattus norvegicus
   inhibitors (-): Ethyl phosphate
   cofactors: Pyridoxal phosphate
88. H2O + 1-Acyl-sn-glycero-3-phosphoethanolamine <-> Fatty acid + sn-Glycero 3-phosphoethanolamine
89. Acyl-CoA + 2-Acyl-sn-glycero-3-phosphocholine <-> Coenzyme A + Phosphatidylcholine
90. Acyl-CoA + 2-Acyl-sn-glycerol 3-phosphate <-> Coenzyme A + 1,2-Diacyl-sn-glycerol 3-phosphate
91. H2O + 2-Acyl-sn-glycero-3-phosphocholine <-> Fatty acid + sn-Glycero-3-phosphocholine
92. NADP+ + 1-Acyl-sn-glycerol 3-phosphate <-> H+ + NADPH + Acylglycerone phosphate
93. 2 Phosphatidylglycerol <-> Glycerol + Cardiolipin
94. H2O + Phosphatidylglycerol <-> sn-Glycerol 3-phosphate + 1,2-Diacyl-sn-glycerol

Pathway: Glycerophospholipid metabolism (SABIO-RK).
Class: Lipid Metabolism